Organism: Arabidopsis thaliana
Assembly: Heterodimer

Components:
- ERL1 (LRR receptor-like serine/threonine-protein kinase ERL1, UniProt C0LGW6), 1 copy
- TMM (Protein TOO MANY MOUTHS, UniProt Q9SSD1), 1 copy

EC: 2.7.11.1
Rhea reactions: RHEA:46608, RHEA:17989
Evidence: physical interaction evidence used in manual assertion (ECO:0000353); wwpdb:5XJX
References: PMID 28536146, PMID 20705185, PMID 23686240

Complex: Stomatal development regulatory complex
Complex Portal accession: CPX-26790
Also called: ERL1-RLP17 receptor complex

Modulates the highly regulated genetically conserved process of stomatal patterning by mediating intercellular signalling to inhibit excessive stomatal differentiation. The extracellular domain of ERECTA-family receptor kinase ERL1 together with the receptor-like protein TMM at the plasma membrane bind EPF1/EPF2 forming a receptor complex which activates a downstream MAP kinase signalling cascade to suppress the activity of stomatal lineage transcription factors such as SPCH (Q700C7). The receptor complex also binds EPFL9 to positively regulate stomatal density and pattering. Expressed during early epidermis development, EPF2 is perceived primarily by the receptor complex to restrict the initiation of stomatal cell lineages, whilst EPF1 is expressed later than EPF2 and interacts with ERL1 mainly to enforce stomatal spacing.

Properties: TMM forms a constitutively expressed receptor complex with ERL1, with a binding pocket for the recognition of EPF1 (Q8S8I4) and EPF2 (Q8LC53) to regulate stomatal patterning. EPFL9 (Q9SV72) competes with EPF2 for receptor binding, thereby acting to inhibit receptor function and promote stomatal development.

Gene Ontology: protein kinase activity (GO:0004672); stomatal complex formation (GO:0010376); plasma membrane (GO:0005886); stomatal complex patterning (GO:0010375)